Arbaclofen
KEGG drug group DG01354

Class
- Neuropsychiatric agent
- DG01565  GABA-B receptor agonist

Members
- D09791  Arbaclofen (USAN)
- D08861  Arbaclofen placarbil (USAN/INN)
